L-threonine degradation II

Source: MetaCyc pathway diagram

Processes:
1. NAD+ + thr => NADH + L-2-amino-3-oxobutanoate + H+
   catalysed by: YiaY; Tdh (needs or is activated by Fe2+, Zn2+, Mn2+, Cd2+) (inhibited by p-mercuribenzoate, phenylglyoxal, Hg2+, diacetyl, Ni2+, 2-mercaptoethanol, Cu2+, 5,5'-dithio-bis-2-nitrobenzoate, Ag2+, Be2+, cyclohexane-1,2-dione, 2,3-pentane-dione)
2. coenzyme A + L-2-amino-3-oxobutanoate <=> gly + acetyl-CoA
   catalysed by: Kbl (needs or is activated by PLP) (inhibited by Cu2+, phenylglyoxal, Hg2+, diacetyl, cys, aminomalonate, aminomethylphosphonate, Cd2+, cyclohexane-1,2-dione, 4-(oxoacetyl)phenoxyacetate, glutathione, L-dithiothreitol, coenzyme A); 2-amino-3-ketobutyrate coenzyme A ligase [mitochondrion]

Identifier: THREONINE-DEG2-PWY
